Curated chemical-gene interactions, Comparative Toxicogenomics Database
Organism: Rattus norvegicus

Interactions in context:
- the compound inhibits the reaction [p-Methoxy-N-methylphenethylamine results in increased activity of LCK protein] (PMID 27553716)

Effects on cell and tissue processes:
- the compound inhibits the reaction [p-Methoxy-N-methylphenethylamine results in increased histamine secretion by mast cell], in Peritoneal Cavity, Mast Cells (PMID 27553716)

Compound: damnacanthal (MeSH C079170)
